Ortholog: galactoside alpha-1,3-fucosyltransferase 4
KEGG ortholog K07632
Symbol: FUT4
EC: 2.4.1.-

Reactions catalysed:
GDP-L-fucose + Paragloboside <=> GDP + III3Fuc-nLc4Cer (R06025)
GDP-L-fucose + nLc6Cer <=> GDP + V3Fuc-nLc6Cer (R06038)
GDP-L-fucose + nLc8Cer <=> GDP + G00084 (R06039)
GDP-L-fucose + Sialyl-3-paragloboside <=> GDP + IV3NeuAc,III3Fuc-nLc4Cer (R06075)
GDP-L-fucose + VI2Fuc-nLc6 <=> GDP + G00081 (R06076)
GDP-L-fucose + IV2Fuc-nLc4Cer <=> GDP + III3,IV2Fuc-nLc4Cer (R06095)
GDP-L-fucose + V3Fuc-nLc6Cer <=> GDP + V3Fuc,III3Fuc-nLc6Cer (R06221)
GDP-L-fucose + G00084 <=> GDP + G00085 (R06222)
GDP-L-fucose + G00085 <=> GDP + G00086 (R06224)
GDP-L-fucose + G00081 <=> GDP + Trifucosyl Lewis y (R06227)
GDP-L-fucose + nLc6Cer <=> GDP + III3Fuc-nLc6Cer (R06230)

Pathways:
Mannose type O-glycan biosynthesis (map00515)
Glycosphingolipid biosynthesis - lacto and neolacto series (map00601)
Metabolic pathways (map01100)

Functional classification:
KEGG Orthology (KO) > Brite Hierarchies > Protein families: metabolism > Glycosyltransferases
Glycosyltransferases > Glycan extension > Lewis blood group

Genes in model organisms:
Homo sapiens (human): FUT4
Mus musculus (house mouse): Fut4
Rattus norvegicus (rat): Fut4

Cross-references:
GO: 0046920
CAZy: GT10

References:
Goelz SE et al. ELFT: a gene that directs the expression of an ELAM-1 ligand. Cell 63:1349-56 (1990) PMID:1702034
Weninger W et al. Specialized contributions by alpha(1,3)-fucosyltransferase-IV and FucT-VII during leukocyte rolling in dermal microvessels. Immunity 12:665-76 (2000) doi:10.1016/s1074-7613(00)80217-4
